Organism: Homo sapiens
Source: PhosphoSitePlus regulatory sites

Modified sites with a known effect (6):
- K202 sumoylation: AAIPVAEkEEALLPE | function: intracellular localization | note: mobility of nuclear domains | PMID 18201693
- K276 sumoylation: GLARGQIkSEPPSEE | function: intracellular localization | note: mobility of nuclear domains | PMID 18201693
- K421 sumoylation: PGLEALCkQEGELDR | function: intracellular localization | note: mobility of nuclear domains | PMID 18201693
- S520 phosphorylation: LETRTRTsSSCSSYS | function: intracellular localization | process: transcription, induced | PMID 36448459
- S521 phosphorylation: ETRTRTSsSCSSYSY | function: intracellular localization | process: apoptosis, inhibited; transcription, altered; cell growth, altered | note: regulates transcription of HO-1 | PMID 17018862
- K580 sumoylation: NQVRPQIkCEQSYGT | function: intracellular localization | note: mobility of nuclear domains | PMID 18201693

Protein: BACH2 (BACH transcriptional regulator 2)
Protein type: DNA-binding; Transcription factor
UniProt: Q9BYV9
